One subsystem of iEcolC_1368, a genome-scale metabolic model of Escherichia coli ATCC 8739: 15 reactions and 10 genes.

- 2 Undecaprenyl-diphospho-N-acetylmuramoyl-(N-acetylglucosamine)-L-ala-D-glu-meso-2,6-diaminopimeloyl-D-ala-D-ala [cytosol] -> 2 H+ [cytosol] + Two linked disacharide pentapeptide murein units (uncrosslinked, middle of chain) [periplasm] + 2 Undecaprenyl diphosphate [cytosol]. Murein polymerizing transglycosylase, encoded by (EcolC_0317 and EcolC_2531) or (EcolC_3510 and EcolC_2531) or (EcolC_2531 and EcolC_1158). MetaNetX MNXR143249.
- H2O + Two linked disacharide pentapeptide murein units (uncrosslinked, middle of chain) -> D-Alanyl-D-alanine + Two linked disacharide pentapeptide and tripeptide murein units (uncrosslinked, middle of chain) in the periplasm. Murein L,D-carboxypeptidase (murein5p5p) (periplasm) (EC 3.4.17.13), no gene assigned. MetaNetX MNXR143239.
- H2O + Two linked disacharide pentapeptide and tripeptide murein units (uncrosslinked, middle of chain) -> D-Alanine + Two linked disacharide tetrapeptide and tripeptide murein units (uncrosslinked, middle of chain) in the periplasm. Murein D,D-carboxypeptidase (murein5p3p) (periplasm) (EC 3.4.16.4), encoded by EcolC_3013 or EcolC_0518 or EcolC_2803 or EcolC_1630. MetaNetX MNXR143209.
- H2O + Two linked disacharide tetrapeptide and tripeptide murein units (uncrosslinked, middle of chain) -> D-Alanine + Two linked disacharide tripeptide murein units (uncrosslinked, middle of chain) in the periplasm. Murein L,D-carboxypeptidase (murein4p3p) (periplasm) (EC 3.4.17.13), no gene assigned. MetaNetX MNXR143240.
- Two linked disacharide pentapeptide murein units (uncrosslinked, middle of chain) -> D-Alanine + Two disacharide linked murein units, pentapeptide crosslinked tetrapeptide (A2pm->D-ala) (middle of chain) in the periplasm. Murein crosslinking transpeptidase 1A:(A2pm->D-ala) (periplasm), encoded by EcolC_3573 or EcolC_3010 or EcolC_3510 or EcolC_0317. MetaNetX MNXR101426.
- H2O + Two disacharide linked murein units, pentapeptide crosslinked tetrapeptide (A2pm->D-ala) (middle of chain) -> D-Alanyl-D-alanine + Two disacharide linked murein units, tripeptide crosslinked tetrapeptide (A2pm->D-ala) (middle of chain) in the periplasm. Murein L,D-carboxypeptidase (murein5px4p) (periplasm) (EC 3.4.17.13), no gene assigned. MetaNetX MNXR143237.
- H2O + Two disacharide linked murein units, pentapeptide crosslinked tetrapeptide (A2pm->D-ala) (middle of chain) -> D-Alanine + Two disacharide linked murein units, tetrapeptide corsslinked tetrapeptide (A2pm->D-ala) (middle of chain) in the periplasm. Murein D,D-carboxypeptidase (murein5px4p) (periplasm) (EC 3.4.16.4), encoded by EcolC_3013 or EcolC_0518 or EcolC_2803 or EcolC_1630. MetaNetX MNXR143206.
- Two linked disacharide pentapeptide murein units (uncrosslinked, middle of chain) -> D-Alanyl-D-alanine + Two disacharide linked murein units, pentapeptide corsslinked tripeptide (A2pm->A2pm) (middle of chain) in the periplasm. Murein crosslinking transpeptidase 1B:(A2pm->A2pm) (periplasm), encoded by EcolC_3510 or EcolC_0317. MetaNetX MNXR143204.
- H2O + Two disacharide linked murein units, pentapeptide corsslinked tripeptide (A2pm->A2pm) (middle of chain) -> D-Alanyl-D-alanine + Two disacharide linked murein units, tripeptide crosslinked tripeptide (A2pm->A2pm) (middle of chain) in the periplasm. Murein L,D-carboxypeptidase (murein5px3p) (periplasm) (EC 3.4.17.13), no gene assigned. MetaNetX MNXR143241.
- H2O + Two linked disacharide pentapeptide murein units (uncrosslinked, middle of chain) -> D-Alanine + Two linked disacharide pentapeptide and tetrapeptide murein units (uncrosslinked, middle of chain) in the periplasm. Murein D,D-carboxypeptidase (murein5p5p) (periplasm) (EC 3.4.16.4), encoded by EcolC_3013 or EcolC_0518 or EcolC_2803 or EcolC_1630. MetaNetX MNXR101431.
- H2O + Two linked disacharide pentapeptide and tetrapeptide murein units (uncrosslinked, middle of chain) -> D-Alanine + Two linked disacharide tetrapeptide murein units (uncrosslinked, middle of chain) in the periplasm. Murein D,D-carboxypeptidase (murein5p4p) (periplasm) (EC 3.4.16.4), encoded by EcolC_3013 or EcolC_0518 or EcolC_2803 or EcolC_1630. MetaNetX MNXR143208.
- H2O + Two linked disacharide tetrapeptide murein units (uncrosslinked, middle of chain) -> D-Alanine + Two linked disacharide tetrapeptide and tripeptide murein units (uncrosslinked, middle of chain) in the periplasm. Murein L,D-carboxypeptidase (murein4p4p) (periplasm) (EC 3.4.17.13), no gene assigned. MetaNetX MNXR143238.
- Two linked disacharide pentapeptide murein units (uncrosslinked, middle of chain) [periplasm] + Undecaprenyl-diphospho-N-acetylmuramoyl-(N-acetylglucosamine)-L-ala-D-glu-meso-2,6-diaminopimeloyl-D-ala-D-ala [cytosol] -> H+ [cytosol] + Three linked disacharide pentapeptide murein units (uncrosslinked, middle of chain) [periplasm] + Undecaprenyl diphosphate [cytosol]. Murein polymerizing transglycosylase 2 (three linked units), encoded by (EcolC_0317 and EcolC_2531) or (EcolC_3510 and EcolC_2531) or (EcolC_2531 and EcolC_1158). MetaNetX MNXR143250.
- Three linked disacharide pentapeptide murein units (uncrosslinked, middle of chain) -> 2 D-Alanine + Three disacharide linked murein units (pentapeptide crosslinked tetrapeptide (A2pm->D-ala) tetrapeptide corsslinked tetrapeptide (A2pm->D-ala)) (middle of chain) in the periplasm. Murein crosslinking transpeptidase 1A:(A2pm->D-ala) (periplasm), encoded by EcolC_3573 or EcolC_3010 or EcolC_0317 or EcolC_3510. MetaNetX MNXR143205.
- H2O + Three disacharide linked murein units (pentapeptide crosslinked tetrapeptide (A2pm->D-ala) tetrapeptide corsslinked tetrapeptide (A2pm->D-ala)) (middle of chain) -> D-Alanine + Three disacharide linked murein units (tetrapeptide crosslinked tetrapeptide (A2pm->D-ala) & tetrapeptide corsslinked tetrapeptide (A2pm->D-ala)) (middle of chain) in the periplasm. Murein D,D-carboxypeptidase (murein5px4px4p) (periplasm) (EC 3.4.16.4), encoded by EcolC_3013 or EcolC_0518 or EcolC_2803 or EcolC_1630. MetaNetX MNXR143207.

Genes: EcolC_3573, EcolC_3010, EcolC_3510, EcolC_0317, EcolC_3013, EcolC_0518, EcolC_2803, EcolC_1630, EcolC_2531, EcolC_1158

Subsystem: Murein Biosynthesis